Pathway: L-proline biosynthesis
Organism: Caulobacter vibrioides (strain NA1000 / CB15N) (Caulobacter crescentus)

Class: Amino-acid biosynthesis

Sub-pathway: L-glutamate 5-semialdehyde from L-glutamate
Step 1 of 2: Glutamate 5-kinase, gene proB (CCNA_00316), UniProt B8GYI6, EC 2.7.2.11
  L-glutamate + ATP = L-glutamyl 5-phosphate + ADP [RHEA:14877]
  Location: Cytoplasm
  Evidence for the pathway: by sequence model
